# Flunoxaprofen (INN)
KEGG drug D07219

[Properties]
* Formula: C16H12FNO3
* Exact mass: 285.0801
* Mol weight: 285.27

[Efficacy]
* Antirheumatic

[Interactions]
* Drug interaction

[Class]
* Anti-inflammatory
* DG01504  Nonsteroidal anti-inflammatory drug (NSAID)
* DG01908  Anti-inflammatory drug, propionic acid derivative

[Classification]
* Anatomical Therapeutic Chemical (ATC) classification > G GENITO URINARY SYSTEM AND SEX HORMONES > G02 OTHER GYNECOLOGICALS > G02C OTHER GYNECOLOGICALS > G02CC Antiinflammatory products for vaginal administration > G02CC04 Flunoxaprofen
* Anatomical Therapeutic Chemical (ATC) classification > M MUSCULO-SKELETAL SYSTEM > M01 ANTIINFLAMMATORY AND ANTIRHEUMATIC PRODUCTS > M01A ANTIINFLAMMATORY AND ANTIRHEUMATIC PRODUCTS, NON-STEROIDS > M01AE Propionic acid derivatives > M01AE15 Flunoxaprofen
* Drug groups > Anti-inflammatory > DG01504  Nonsteroidal anti-inflammatory drug (NSAID) > DG01908  Anti-inflammatory drug, propionic acid derivative

[Comment]
* Propionic acid derivative
* ATC code: G02CC04 M01AE15

[Cross-references]
* CAS: 66934-18-7
* PubChem: 51091557
* LigandBox: D07219
* NIKKAJI: J227.848K
